EC 4.3.1.15: diaminopropionate ammonia-lyase

Other names: 2,3-diaminopropanoate ammonia-lyase; alpha,beta-diaminopropionate ammonia-lyase; diaminopropionatase
Class: Lyases (EC 4.-.-.-) > Carbon-nitrogen lyases (EC 4.3.-.-) > Ammonia-lyases (EC 4.3.1.-)
Reaction catalysed:
- (S)-2,3-diaminopropanoate + H2O + H(+) = pyruvate + 2 NH4(+)
- (R)-2,3-diaminopropanoate + H2O + H(+) = pyruvate + 2 NH4(+)
Rhea reactions: (S)-2,3-diaminopropanoate + H2O + H(+) = pyruvate + 2 NH4(+) (RHEA:22084); (R)-2,3-diaminopropanoate + H2O + H(+) = pyruvate + 2 NH4(+) (RHEA:52432)
Comments:
- Active toward both D- and L-diaminopropionate.
- D- and L-serine are poor substrates.
Cofactors recorded on its proteins: pyridoxal 5'-phosphate (4)

Swiss-Prot proteins (4 in 4 organisms):
- Escherichia coli (strain K12): ygeX (P66899)
- Escherichia coli O157:H7: ygeX (P66901)
- Escherichia coli O6:H1 (strain CFT073 / ATCC 700928 / UPEC): ygeX (P66900)
- Salmonella typhimurium (strain LT2 / SGSC1412 / ATCC 700720): dpaL (P40817)
